MNXR168763: reaction in the MetaNetX namespace

Reaction: dTDP-beta-L-vancosamine (MNXM11465) + devancoaminyl-vancomycin (MNXM1368151) = epivancomycin (MNXM147103) + dTDP (MNXM152) + H(+) (MNXM1)
Mass and charge balanced.

The same reaction in each source database:
- Rhea 45904: dTDP-beta-L-vancosamine + devancoaminyl-vancomycin = epivancomycin + dTDP + H(+)
